phenol 2-monooxygenase (EC 1.14.13.7): catalytic mechanism

Phenol 2-monooxygenase, also known as phenol hydroxylase (PHHY) belongs to a class of flavin enzymes commonly referred to as the aromatic hydroxylases. It catalyses the conversion of simple phenols to their o-diol derivatives. The enzyme is a homodimer where each monomer of 76kDa contains noncovalently bound flavin adenine dinucleotide (FAD) The enzyme can hydroxylate simple, amino, methyl, hydroxy and halogen phenols, although it does not show any activity towards phenols carrying carboxyl groups on the benzene nucleus or its side chain.Next to carbohydrates, phenolic compounds are the second most abundant group of natural products, many are also being produced by industry, with many of these being resistant to degradation. The reaction catalysed by phenol hydroxylase are of particular interest for industrial waste detoxification.
Reference protein: Phenol hydroxylase,  (P15245) of Cutaneotrichosporon cutaneum (Yeast) (Trichosporon cutaneum)
Reaction: dioxygen (CHEBI:15379) + phenol (CHEBI:15882) + NADPH(4-) (CHEBI:57783) + hydron (CHEBI:15378) => catechol (CHEBI:18135) + water (CHEBI:15377) + NADP(3-) (CHEBI:58349)

Catalytic residues:
- Pro365 (Pro364 in PDB 1foh chain A, CATH 3.50.50.60), main-N: activator, electrostatic stabiliser
- Arg282 (Arg281 in PDB 1foh chain A, CATH 3.30.9.10): electrostatic stabiliser
- Tyr290 (Tyr289 in PDB 1foh chain A, CATH 3.30.9.10): steric role
- Asp55 (Asp54 in PDB 1foh chain A, CATH 3.50.50.60): electrostatic stabiliser

Mechanism proposal 1 (rating 3 of 3): It has been propose that a movement of FAD takes place in concert with a large conformational change of residues 170-210 during catalysis. The catalytic mechanism of PHHY is complex, involving FAD and three substrates: molecular oxygen, phenol and NADPH. The overall mechanism is of the type bi-uni-uni-bi ping pong. While in the past the mechanism has been compared to p-hydroxy-benzoate hydroxylase, the enzymes are now though to operate differently. The flavin cofactor is first reduced by NADPH. After releasing NADP+, the reduced flavin reacts with oxygen to form C4a-hydroperoxyflavin that it used to hydroxylate the substrate, phenol, or its derivatives at the ortho position. The immediate product undergoes further change to form C4a-hydroxyflavin. The enzyme finishes the reaction cycle by releasing a molecule of water to return the flavin to the oxidised state. Phenol is suitably placed for attack at the ortho position through a hydrogen bond to Tyr289. This residue is also thought to control FAD conformation, and therefore direct FAD reduction. Modelling suggests that Tyr289 is also able to form a hydrogen bond to the oxygen of C4a-peroxoflavin intermediate. Asp54 together with Arg281forms a hydrogen bond to the phenolic oxygen, thereby increasing its partial negative charge, the side chain could also stabilise the positive charge on the substrate developed in the transition state. However, when these residue are mutated, their mutant forms do not decrease catalytic activity dramatically. The one residue which has been implicated in catalysis by mutagenesis, Pro364, is thought to use its carbonyl backbone to hydrogen bond to phenol substrate and so direct nucleophilic attack of the hydroperoxide at C2.
Step 1. In the reductive half reaction a hydride is transferred from NADPH to the flavin cofactor.
Step 2. In the first step of the oxidative half reaction NADP dissociates and the reduced FADH- cofactor immediately reacts with oxygen.
Step 3. Phenol is deprotonated by an unknown base, here represented as water, and initiates nucleophilic attack on the C4a-hydroperoxyflavin intermediate. The resulting C4a-hydroxyflavin is subsequently protonated.
Step 4. Isomerisation of the product to form the catechol product. It is not clear if the proton transfer is aided by other species.
Step 5. The enzyme finishes the reaction cycle by releasing a molecule of water to return the flavin to the oxidized state.
Chemical components: bimolecular nucleophilic addition, overall product formed, bimolecular nucleophilic substitution, hydride transfer, native state of enzyme regenerated, unimolecular elimination by the conjugate base, cofactor used, intermediate formation, proton transfer, aromatic unimolecular elimination by the conjugate base
References: Studies of the Mechanism of Phenol Hydroxylase: Effect of Mutation of Proline 364 to Serine† (PMID:12427024); The crystal structure of phenol hydroxylase in complex with FAD and phenol provides evidence for a concerted conformational change in the enzyme and its cofactor during catalysis (PMID:9634698); Studies of the Mechanism of Phenol Hydroxylase: Mutants Tyr289Phe, Asp54Asn, and Arg281Met† (PMID:11591156)
